Relations of Homo sapiens SIGLEC18P in Comparative Toxicogenomics Database, through Pathway Commons

SIGLEC18P is affected by S-(1,2-dichlorovinyl)-L-cysteine [PMID 35811015]; lipopolysaccharide [PMID 35811015].